Relations of Homo sapiens SERPINE1 in Comparative Toxicogenomics Database, through Pathway Commons
This database curates links between chemicals and genes. Its gene-to-gene pairs are inferred by rule, often only because both genes are linked to the same chemical, so the cited papers may not show a direct effect.

SERPINE1 has its expression controlled by APEX1 [PMID 12719791]; ESR2 [PMID 19059307]; HIF1A [PMID 11504687, 11877282, 18424783]; IL1B; INHBA; INS [PMID 11292061, 28628672]; LPA; LPIN1 [PMID 27345520]; NAT10 [PMID 35877022]; NFE2L2 [PMID 27151496]; NOG [PMID 27188386]; NR0B2 [PMID 19593819]; NR1I2 [PMID 21127053]; NR4A1; PPARA [PMID 16197558]; PPARD [PMID 16197558]; PPARG [PMID 16197558]; RAC1 [PMID 12719791]; SMAD3 [PMID 9606191, 10199400, 10518526, 10557285, 11018023, 11427533 and 6 more]; SMAD4 [PMID 9606191, 10199400, 10518526, 10557285, 11018023, 11427533 and 6 more]; SOD2 [PMID 11050244]; SULF1 [PMID 29673857]; TGFB1 [PMID 30165855]; TLR3 [PMID 30341573]; TNF [PMID 30547786].
SERPINE1 has its expression controlled by TP73 [PMID 21459846]; UCHL1.
SERPINE1 has its state changed by ABCB1 [PMID 11107162, 11681624, 20372086, 21436125]; ABCG2 [PMID 33952801, 37660740]; ADA [PMID 10947063, 11681624]; AGL [PMID 16320596, 24700805]; AGT [PMID 11681624]; AHR [PMID 8738555, 16320596]; AKR1C3 [PMID 11681624, 19442656, 21910479]; AKR7A2 [PMID 11681624, 21910479]; ALB [PMID 11681624, 25421967]; APP [PMID 11681624, 22886847]; ARF6 [PMID 10931844, 11681624]; ASAH1 [PMID 10399097, 11107162]; ATOX1 [PMID 11681624, 21280128, 32278528]; ATP7A [PMID 11350187, 11681624, 14985339, 15467011, 15923132, 21280128 and 6 more]; ATP7B [PMID 11681624, 16549536, 21280128, 24368744, 24522273, 32278528]; BIN1 [PMID 11681624, 20372086]; C5 [PMID 10947063, 11681624]; CAT [PMID 11678602, 11681624]; CFTR [PMID 11681624, 20372086]; CLDN3 [PMID 11681624, 21280128, 23053666]; CLDN4 [PMID 11681624, 21280128, 23053666]; CNR1 [PMID 20668920]; CNR2 [PMID 20668920]; CYBA [PMID 10720412, 11681624, 14871555, 20523355]; CYBB [PMID 11681624].
SERPINE1 has its state changed by CYP1A2 [PMID 12814970, 14534369]; CYP1B1 [PMID 14534369, 15479032]; DCXR [PMID 11681624, 28595002]; DEGS1 [PMID 11107162]; DEK [PMID 16320596, 28558019]; EP300 [PMID 11681624, 25440059]; ERCC6 [PMID 11681624, 25440059]; ESR1 [PMID 11681624, 16320596, 18354059, 23000059, 31520823, 31689473 and 1 more]; FAM66C [PMID 16320596, 34418280]; FASN [PMID 11107162, 26670611]; FGF21 [PMID 15902306, 16320596]; FLOT1 [PMID 22669515, 25895662]; FLOT2 [PMID 22669515, 25895662]; FMR1 [PMID 11681624, 27385396]; G3BP1 [PMID 16320596, 35945655]; GCLC [PMID 33952801]; GPX1 [PMID 11107162, 11502879]; GSTM1 [PMID 25463530, 32734539]; GSTT1 [PMID 25463530, 32734539]; HMOX1 [PMID 11681624, 15821039, 16959961, 18178725]; HNF1B [PMID 16320596, 32623698]; HRAS [PMID 11313892, 11681624, 14971653]; IGF1 [PMID 11681624, 16320596, 22843358, 29330302]; IL1B [PMID 11681624, 16354686, 21211511]; IL5 [PMID 11681624].
SERPINE1 has its state changed by INS [PMID 3511099, 7956951, 8725009, 8895337, 9589670, 11162573 and 20 more]; KAT2A [PMID 11681624, 25440059]; KAT2B [PMID 11681624, 25440059]; KCND2 [PMID 16320596, 34418280]; LEP [PMID 11342529, 11681624]; LPL [PMID 16320596, 20628023]; MIR23B [PMID 16320596, 34418280]; MPO [PMID 11681624, 26867495]; MT1A [PMID 22995156, 33952801]; MT2A [PMID 20303360, 21328412, 33952801]; MT3 [PMID 11681624, 17389590]; MTHFR [PMID 11681624, 21280128, 24583748]; NAT2 [PMID 16320596]; NOS3 [PMID 11681624, 12489993, 12692005, 16716906, 19011239, 19696404]; NOX4 [PMID 11681624, 26535918]; NR0B2 [PMID 16320596, 22062806]; NR1I2 [PMID 16320596, 24204015, 26616219]; NUPR1 [PMID 16320596, 16822955]; PDHA1 [PMID 11681624, 21846590]; PKM [PMID 11681624, 14673156, 16320596, 22574221]; PON1 [PMID 25463530]; PON2 [PMID 16185677, 16320596]; POR [PMID 11681624, 21215309]; PPARA [PMID 16320596, 20404010]; PPARG [PMID 16320596, 32623698].
SERPINE1 has its state changed by PRKCA [PMID 10651808, 11681624]; PRKCB [PMID 10651808, 11681624]; RBP4 [PMID 16320596, 31228551]; RETN [PMID 14671216, 16320596]; RNASEL [PMID 16320596, 24651439]; RPS6KB1 [PMID 11681624]; SCO1 [PMID 11681624, 21280128, 21563821]; SCO2 [PMID 11681624, 21280128, 21563821, 23345593]; SELENBP1 [PMID 11681624, 21280128, 23720494]; SELENOH [PMID 11681624, 17389926]; SGK2 [PMID 16320596, 24204015]; SLC11A2 [PMID 12388109, 22562489, 28904291, 33952801]; SLC22A6 [PMID 12388633, 14534369, 16320596, 21244849]; SLC22A9 [PMID 12388633, 16320596]; SLC25A14 [PMID 11681624, 20600837]; SLC2A1 [PMID 16320596, 21265952, 23615963]; SLC31A1 [PMID 11681624, 21280128, 25594011, 32278528]; SLC31A2 [PMID 11681624, 21280128, 24522273]; SLC39A14 [PMID 28904291, 33952801]; SLC39A8 [PMID 22345571, 26102734, 33952801, 34822840]; SLC47A1 [PMID 27871888, 33952801]; SLC47A2 [PMID 27871888, 33952801]; SLC5A1 [PMID 16320596, 23927891]; SLC8A1 [PMID 10329968, 21280128]; SMIM1 [PMID 11681624, 21280128, 23720494].
SERPINE1 has its state changed by SMPD1 [PMID 11107162]; SMPD2 [PMID 11107162, 20518072]; SOD1 [PMID 11681624, 11756504, 12489993, 15364863, 15829915, 16008523 and 3 more]; SOD2 [PMID 11283936, 11297530, 11681624, 12489993, 12600921, 16179351 and 6 more]; SPHK1 [PMID 11107162, 26045781]; TGFB1; TNF [PMID 7956951, 11107162, 11121130, 11681624, 16320596, 19608869 and 5 more]; TP53 [PMID 11107162, 12967322]; TRPM7 [PMID 32080757, 33952801]; TRPV1 [PMID 20668920]; TRPV5 [PMID 23968883, 33952801]; TRPV6 [PMID 21146870, 23968883, 33952801]; UCP2 [PMID 11681624, 25440059]; UGCG [PMID 11107162, 25195822]; VTN [PMID 21280127, 21280128]; XDH [PMID 7929072, 11681624, 19555678]; YWHAZ [PMID 16320596, 35945655].
SERPINE1 is affected by (+)-catechin [PMID 17379280]; 1,10-phenanthroline [PMID 19502547]; 1-chloro-2,4-dinitrobenzene [PMID 33774146]; 1-naphthyl isothiocyanate [PMID 27344345]; 1-nitropyrene [PMID 19041380]; 17alpha-ethynylestradiol [PMID 14561536, 14981370, 15157790, 15288212, 15504374]; 17beta-estradiol [PMID 17393018, 17404688, 19619570, 20106945, 20838740, 30165855 and 1 more]; 17beta-hydroxy-17-methylestra-4,9,11-trien-3-one [PMID 20711410]; 17beta-hydroxy-5alpha-androstan-3-one [PMID 16317058]; 2,2',4,4'-Tetrabromodiphenyl ether [PMID 25614096, 31173147]; 2,3,7,8-tetrachlorodibenzodioxine [PMID 11007951, 11489354, 12111005, 12167310, 14728982, 15034205 and 24 more]; 2,4-dichlorophenol; 2,6-di-tert-butyl-4-methylphenol [PMID 10856522]; 2-(2-amino-3-methoxyphenyl)chromen-4-one [PMID 14534369, 16458614]; 3,3',4,4',5-pentachlorobiphenyl [PMID 21703328]; 3-(2,2-dichlorovinyl)-2,2-dimethylcyclopropanecarboxylic acid; 3-isobutyl-1-methyl-7H-xanthine [PMID 16997883, 28628672]; 3-methylcholanthrene [PMID 16619036]; 4,4'-sulfonyldiphenol [PMID 27685785]; 5-aza-2'-deoxycytidine [PMID 16367923]; 8-Br-cAMP [PMID 16997883]; 9-cis-retinoic acid [PMID 16192631]; Arsenic [PMID 11134558, 19945496, 32525701]; Arsenic Trioxide [PMID 17530438, 24762191, 26705709, 31734849]; Aurin [PMID 25477506].
SERPINE1 is affected by BKM120 [PMID 36139627]; Bisphenol B [PMID 34186270]; Ca ++ [PMID 21280127, 21280128]; Clofop [PMID 10364093, 16197558]; Copper [PMID 11681624, 20971185, 21280127, 30911355]; Delta(9)-tetrahydrocannabinol [PMID 16039398, 29691375]; Didecyldimethylammonium [PMID 32763356]; GW 501516 [PMID 16197558]; Gingerenone A [PMID 35326237]; Glucose [PMID 16320596, 31655124]; Gold [PMID 29705079]; Lactic Acid [PMID 30851411]; Manganese [PMID 21280127, 21280128]; N(alpha)-methyl-L-tryptophan [PMID 31054353]; N-Nitrosopyrrolidine [PMID 32234424]; NSC 23766 [PMID 36009428]; Niacin [PMID 16916501]; Nicotine [PMID 11166759]; Nicotinic acid [PMID 16916501]; Nonidet P-40 [PMID 26552463]; Phosphorus [PMID 17715259]; Phytolaccoside E [PMID 36460195]; Resveratrol [PMID 15280659, 20531350, 23224687, 23437203, 23819014, 24802182 and 1 more]; Rosiglitazone [PMID 10364093, 12940867, 17932317, 21515302, 21757225]; Rosmarinic Acid [PMID 26804033].
SERPINE1 is affected by Securinine [PMID 32662633]; Silver [PMID 22342292, 26014281, 28959546]; Trolox [PMID 25790727]; U0126 [PMID 11504687, 16458614, 17379280]; Zinc deficiency [PMID 18593933]; aflatoxin B1 [PMID 20106945, 21632981, 21641981, 22100608, 25378103, 27153756 and 3 more]; aldosterone [PMID 30809271]; aminoguanidine [PMID 10856522]; anthra[1,9-cd]pyrazol-6(2H)-one [PMID 17379280]; antimonite [PMID 32076005]; apocynin [PMID 22414048]; aristolochic acid A [PMID 33212167]; arsenite(3-) [PMID 11864708, 32076005, 33451022]; aspalathin [PMID 25325928]; atazanavir sulfate [PMID 32152650]; atrazine [PMID 18585445]; azathioprine [PMID 22623647]; benzo[a]pyrene [PMID 15034205, 20106945, 21569818, 21632981, 22300585, 22610609 and 7 more]; beta-naphthoflavone [PMID 19737606, 22687991]; bezafibrate [PMID 9678787, 10364093, 11292061, 17118139, 20400680, 20854792 and 1 more]; bicalutamide [PMID 16317058]; bilirubin IXalpha [PMID 20196124]; bis(2-ethylhexyl) phthalate [PMID 31163220]; bisphenol A [PMID 25181051, 27685785, 29275510, 29718440, 30816183, 30903817 and 8 more]; bisphenol F [PMID 28628672].
SERPINE1 is affected by busulfan [PMID 22286157]; butan-1-ol [PMID 29432896]; butanal [PMID 26079696]; cadmium atom [PMID 21172416, 22562489, 22666406, 29741670, 33952801]; cadmium selenide [PMID 22342292]; calcitriol [PMID 29524502]; cannabidiol [PMID 20668920, 31250491]; cannabinoid [PMID 31250491]; capsaicin [PMID 21310942]; carbamazepine [PMID 24752500, 25979313]; carbonyl cyanide p-trifluoromethoxyphenylhydrazone [PMID 16039398]; ceramide [PMID 11107162]; chelator [PMID 30911355]; chenodeoxycholic acid [PMID 32152650, 33819548]; chloropicrin [PMID 26352163, 28476498]; chloroquine [PMID 30341573]; choline [PMID 30116142]; ciglitazone [PMID 16197558]; cinnamaldehyde [PMID 19000754]; cisplatin [PMID 21532991, 27392435]; clofibric acid [PMID 10364093]; clothianidin [PMID 31626844]; cobalt atom [PMID 21280127, 21280128]; cobalt dichloride [PMID 18344023, 25100165, 27871897]; copper(II) sulfate [PMID 16283523].
SERPINE1 is affected by crocidolite asbestos [PMID 17975199, 18687144, 29553831]; curcumin [PMID 15713895]; cyanocob(III)alamin [PMID 30116142]; cycloheximide [PMID 11007951]; cyclosporin A [PMID 19770486, 20106945, 21632981, 21865292, 22147139, 25562108 and 3 more]; daunorubicin [PMID 11336794]; deoxycholic acid [PMID 32152650, 33819548]; dexamethasone [PMID 16997883, 21524281, 28628672]; diclofenac [PMID 24752500]; dicrotophos [PMID 28302478]; dieldrin [PMID 31068361]; dienogest [PMID 15288212]; dinitrogen [PMID 30711708]; dioxygen [PMID 12719791, 15913578, 18679377, 19502547, 20042640, 23539316 and 5 more]; diquat [PMID 21172416]; dorsomorphin [PMID 27188386]; doxorubicin [PMID 15870702, 16705698, 20211217, 21040762, 23558518, 25896364 and 4 more]; efavirenz [PMID 21619898]; emodin [PMID 14534369]; entinostat [PMID 26272509, 27188386]; ethyl methanesulfonate [PMID 23649840]; fenofibrate [PMID 19593819]; flame retardant [PMID 26808241]; folic acid [PMID 30116142, 31170432]; formaldehyde [PMID 23649840, 27664576].
SERPINE1 is affected by fullerene [PMID 22342292]; fulvestrant [PMID 31230753]; fumonisin B1 [PMID 11336794]; geldanamycin [PMID 26705709]; gemfibrozil [PMID 9012633, 9678787, 10364093]; genistein [PMID 14534369, 22228119, 32186404]; gestodene [PMID 15504374]; glycochenodeoxycholic acid [PMID 32152650, 33819548]; glycocholic acid [PMID 32152650, 33819548]; glycodeoxycholic acid [PMID 32152650, 33819548]; hexadecanoic acid [PMID 17658692, 30547786]; hydrogen peroxide [PMID 12409145, 17620961, 19401454, 32949572]; hydroxychloroquine [PMID 30341573]; hydroxyl [PMID 11681624]; indirubin-3'-monoxime [PMID 18958680]; indometacin [PMID 16320596, 16984733, 28628672]; iron(III) citrate [PMID 29959986]; isobutanol [PMID 29432896]; isorhamnetin [PMID 27151496]; isovitexin 8-C-beta-glucoside [PMID 26126169]; lactacystin [PMID 18344023]; lead diacetate [PMID 27562236]; leflunomide [PMID 28988120]; levonorgestrel [PMID 14981370, 15157790, 15288212]; lipopolysaccharide [PMID 9102164, 11779202, 16317058, 16320596, 16415329, 17513194 and 9 more].
SERPINE1 is affected by magnesium atom [PMID 21280127, 21280128]; magnesium dichloride [PMID 21280128]; medroxyprogesterone acetate [PMID 16011840, 20843944]; mercury dibromide [PMID 26272509, 27188386]; methotrexate [PMID 31170432]; methyl methanesulfonate [PMID 23649840]; methylarsonous acid [PMID 19945496]; methylmercury chloride [PMID 28001369]; methylparaben [PMID 31745603]; mifepristone [PMID 17584828, 25972201]; mitomycin C [PMID 34624459]; mono(2-ethylhexyl) phthalate [PMID 36695872]; naphthoquinone [PMID 23811387]; nefazodone [PMID 32152650]; nickel atom [PMID 11504687, 21280127, 24768652, 25583101]; nickel dichloride [PMID 22110744, 33774146]; nickel subsulfide [PMID 11504688]; nonanedioic acid [PMID 8635147]; norethisterone [PMID 14561536]; norethisterone acetate [PMID 17393018]; notoginsenoside R1 [PMID 8018658, 9102164, 16458614]; obeticholic acid [PMID 27939613]; oleic acid [PMID 11292061, 30547786]; ozone [PMID 19555225, 20980218, 27206323, 33217375]; p-chloromercuribenzoic acid [PMID 26272509, 27188386].
SERPINE1 is affected by palbociclib [PMID 22869556]; paracetamol [PMID 11264010, 18469330, 19420014, 21420995, 22610607, 23358195 and 7 more]; paraquat [PMID 20883675, 32680482, 34097952, 34681664, 35182771]; paricalcitol [PMID 17715259]; perfluorononanoic acid [PMID 32588087]; perfluorooctane-1-sulfonic acid [PMID 20936131, 33772556]; perfluorooctanoic acid [PMID 18467677, 20936131, 25868421, 33772556, 37806615]; pesticide [PMID 25463530]; phenethyl isothiocyanate [PMID 26678675]; phenylmercury acetate [PMID 26272509, 27188386]; phorbol 13-acetate 12-myristate [PMID 18958680, 35001170]; pioglitazone [PMID 21757225]; pirinixic acid [PMID 10364093, 17118139, 20813756]; poly(I:C) [PMID 30341573]; polychlorobiphenyl [PMID 29684222]; potassium dichromate [PMID 23718831]; progesterone [PMID 17404688, 20864642, 21795739]; propanal [PMID 26079696]; pyrrolidine dithiocarbamate [PMID 12719791]; quercetin [PMID 17379280, 21632981]; quinolin-8-ol [PMID 21632981]; raloxifene hydrochloride [PMID 15850603, 16277677, 19059307]; rifampicin [PMID 21127053]; silicon dioxide [PMID 25895662]; silver molecular entity [PMID 30711708].
SERPINE1 is affected by simvastatin [PMID 16375908, 16414398, 17513194, 21524281]; sirolimus [PMID 21245298]; sodium arsenite [PMID 16507464, 26535918, 27286880, 29301061, 35001170]; sodium dodecyl sulfate [PMID 31734321]; sotorasib [PMID 36139627]; spironolactone [PMID 12424430]; sulindac sulfide [PMID 15897233]; sunitinib [PMID 31533062]; superoxide [PMID 11681624]; tamoxifen [PMID 15850603, 19059307]; tartrazine [PMID 33819548]; temozolomide [PMID 31758290]; tert-butyl hydroperoxide [PMID 15336504]; thimerosal [PMID 16870260]; tibolone [PMID 16011840]; titanium dioxide [PMID 19695317, 22342292, 23557971, 30012374, 30711708]; trametinib [PMID 36139627]; triadimefon [PMID 26705709]; trichostatin A [PMID 26705709]; triclosan [PMID 33819548, 34681664]; tris(2-butoxyethyl) phosphate [PMID 29024780]; troglitazone [PMID 10768100, 11292061, 11318962, 14534369, 19140230, 19631733 and 1 more]; usnic acid [PMID 22777745]; valproic acid [PMID 23179753, 24935251, 25979313, 26272509, 26705709, 27188386 and 2 more]; valsartan [PMID 11244025].
SERPINE1 is affected by wortmannin [PMID 16458614]; zearalenone [PMID 28965971]; zinc molecular entity [PMID 24035972]; zinc pyrithione [PMID 21424779].
SERPINE1 is in a complex with PLAT [PMID 14681455, 26324706].